Dimethylallyl diphosphate biosynthesis in Salmonella typhimurium (strain LT2 / SGSC1412 / ATCC 700720)

Class: Isoprenoid biosynthesis

Sub-pathway: dimethylallyl diphosphate from (2E)-4-hydroxy-3-methylbutenyl diphosphate
Step 1 of 1: 4-hydroxy-3-methylbut-2-enyl diphosphate reductase, gene ispH (STM0049), UniProt P58679, EC 1.17.7.4
  isopentenyl diphosphate + 2 oxidized [2Fe-2S]-[ferredoxin] + H2O = (2E)-4-hydroxy-3-methylbut-2-enyl diphosphate + 2 reduced [2Fe-2S]-[ferredoxin] + 2 H(+) [RHEA:24488]
  dimethylallyl diphosphate + 2 oxidized [2Fe-2S]-[ferredoxin] + H2O = (2E)-4-hydroxy-3-methylbut-2-enyl diphosphate + 2 reduced [2Fe-2S]-[ferredoxin] + 2 H(+) [RHEA:24825]
  Cofactors: [4Fe-4S] cluster
  Function: Catalyzes the conversion of 1-hydroxy-2-methyl-2-(E)-butenyl 4-diphosphate (HMBPP) into a mixture of isopentenyl diphosphate (IPP) and dimethylallyl diphosphate (DMAPP). Acts in the terminal step of the DOXP/MEP pathway for isoprenoid precursor biosynthesis.
  Evidence for the pathway: by sequence model

Sub-pathway: dimethylallyl diphosphate from isopentenyl diphosphate
Step 1 of 1: Isopentenyl-diphosphate Delta-isomerase, gene idi (STM3039), UniProt Q8ZM82, EC 5.3.3.2
  isopentenyl diphosphate = dimethylallyl diphosphate [RHEA:23284]
  Cofactors: Mg(2+), Mn(2+)
  Location: Cytoplasm
  Evidence for the pathway: by sequence model
